NANOS2 suppresses the cell cycle by repressing mTORC1 activators in embryonic male germ cells
NANOS2 suppresses the cell cycle by repressing mTORC1 activators in embryonic male germ cells. Ryuki Shimada, et al. iScience. 2021 Aug 20;24(8):102890. PMC8350546, F7

Gene network for cell cycle regulation during male germ cell developmentSchematic drawing of the model proposed in this and previous studies. In the absence of NANOS2, DAZL, and STRA8 are upregulated and both mitotic and meiotic pathways are promoted. Dazl was identified as the direct target of NANOS2 and DAZL may increase RA responsiveness. The forced expression of DAZL promotes both mitotic and meiotic pathways (). Double KO of NANOS2 and STRA8 represses only the meiotic pathway not the mitotic pathway (). Our dKO study revealed that Dazl is not the sole target of NANOS2 responsible for cell cycle regulation. NANOS2 also downregulates mTORC1 activity via the suppression of its activator(s), Rheb, Amp32b. This results in the downregulation of CyclinD1 and activates RB1, which suppresses E2F function. As an independent pathway, NANOS2 may also suppress Ptma.

Candidate Homo sapiens genes, from OCR of the figure and alias matching: DAZL, DAZ1, STRA8, NANOS2, RHEB, ANP32B, PTMA, CCND1
